Organism: Homo sapiens

Complexes listed under this subunit:
HT_SC_Cluster286: TAPT1, [this subunit] [Compleat]

Subunit: SUCO